# CDH3
Organism: Homo sapiens
Identifier: P22223
Protein name: Cadherin-3

Regulation collected from pathway and interaction resources:
CDH3 (Cadherin-3) acts on CDH3 [CellChatDB, CellPhoneDB, HINT, HPRD; PMID 27545624, 28045038, 33879555, 37531208, 11909859]
CTNND1 (Catenin delta-1) activates CDH3 [BioGRID, HPRD, InnateDB, SIGNOR; PMID 8660921, 14610055]
ARVCF (Splicing regulator ARVCF) activates CDH3 [SIGNOR; PMID 14610055]
CTNND2 (Catenin delta-2) activates CDH3 [SIGNOR; PMID 14610055]
BRCA1 (Breast cancer type 1 susceptibility protein) represses transcription of CDH3 [TRRUST; PMID 19882246, 22120723]
SP1 (Transcription factor Sp1) induces transcription of CDH3 [ExTRI, RegNetwork, TRED, TRRUST, DoRothEA confidence A; PMID 19882246, 9328434]
AR (Androgen receptor) regulates transcription of CDH3 [HTRIdb; PMID 20610535]
CTNNB1 (Catenin beta-1) induces transcription of CDH3 [TFactS; PMID 17292359]
E2F4 (Transcription factor E2F4) regulates transcription of CDH3 [HTRIdb; PMID 17531812]
FOXO1 (Forkhead box protein O1) induces transcription of CDH3 [ExTRI, NTNU.Curated; PMID 22710718]
GATA3 (Trans-acting T-cell-specific transcription factor GATA-3) represses transcription of CDH3 [TRRUST, DoRothEA confidence D; PMID 22120723]
HOXA9 (Homeobox protein Hox-A9) induces transcription of CDH3 [TRRUST, DoRothEA confidence D; PMID 25023983]
MYC (Myc proto-oncogene protein) induces transcription of CDH3 [TRRUST, DoRothEA confidence D; PMID 19882246]
SNAI2 (Zinc finger protein SNAI2) represses transcription of CDH3 [ExTRI, NTNU.Curated; PMID 22911700]
hsa-miR-665 targets the mRNA of CDH3 [miRTarBase; PMID 33968210]

Intercellular roles and location: adhesion, cell adhesion, cell surface, cell surface ligand, extracellular, intracellular, plasma membrane, plasma membrane transmembrane, receptor, transmembrane, transmembrane predicted
NetPath pathways: Epidermal growth factor receptor (EGFR)